Cellular hexose transport

Organism: Homo sapiens
Source: Reactome R-HSA-189200; GO: hexose transmembrane transport (GO:0008645)

Two gene families are responsible for glucose transport in humans. SLC2 (encoding GLUTs) and SLC5 (encoding SGLTs) families mediate glucose absorption in the small intestine, glucose reabsorption in the kidney, glucose uptake by the brain across the blood-brain barrier and glucose release by all cells in the body. Glucose is taken up from interstitial fluid by a passive, facilitative transport driven by the diffusion gradient of glucose (and other sugars) across the plasma membrane. This process is mediated by a family of Na+-independent, facilitative glucose transporters (GLUTs) encoded by the SLC2A gene family (Zhao & Keating 2007; Wood & Trayhurn 2003). There are 14 members belonging to this family (GLUT1-12, 14 and HMIT (H+/myo-inositol symporter)). The GLUT family can be subdivided into three subclasses (I-III) based on sequence similarity and characteristic sequence motifs (Joost & Thorens 2001).
Hexoses, notably fructose, glucose, and galactose, generated in the lumen of the small intestine by breakdown of dietary carbohydrate are taken up by enterocytes lining the microvilli of the small intestine and released from them into the blood. Uptake into enterocytes is mediated by two transporters localized on the lumenal surfaces of the cells, SGLT1 (glucose and galactose, together with sodium ions) and GLUT5 (fructose). GLUT2, localized on the basolateral surfaces of enterocytes, mediates the release of these hexoses into the blood (Wright et al. 2004). GLUT2 may also play a role in hexose uptake from the gut lumen into enterocytes when the lumenal content of monosaccharides is very high (Kellet & Brot-Laroche 2005) and GLUT5 mediates fructose uptake from the blood into cells of the body, notably hepatocytes.
Cells take up glucose by facilitated diffusion, via glucose transporters (GLUTs) associated with the plasma membrane, a reversible reaction. Four tissue-specific GLUT isoforms are known. Glucose in the cytosol is phosphorylated by tissue-specific kinases to yield glucose 6-phosphate, which cannot cross the plasma membrane because of its negative charge. In the liver, this reaction is catalyzed by glucokinase which has a low affinity for glucose (Km about 10 mM) but is not inhibited by glucose 6-phosphate. In other tissues, this reaction is catalyzed by isoforms of hexokinase. Hexokinases are feedback-inhibited by glucose 6-phosphate and have a high affinity for glucose (Km about 0.1 mM). Liver cells can thus accumulate large amounts of glucose 6-phosphate but only when blood glucose concentrations are high, while most other tissues can take up glucose even when blood glucose concentrations are low but cannot accumulate much intracellular glucose 6-phosphate. These differences are consistent with the view that that the liver functions to buffer blood glucose concentrations, while most other tissues take up glucose to meet immediate metabolic needs.
Glucose 6-phosphatase, expressed in liver and kidney, allows glucose 6-phosphate generated by gluconeogenesis (both tissues) and glycogen breakdown (liver) to leave the cell. The absence of glucose 6-phosphatase from other tissues makes glucose uptake by these tissues essentially irreversible, consistent with the view that cells in these tissues take up glucose for local metabolic use.
Class II facilitative transporters consist of GLUT5, 7, 9 and 11 (Zhao & Keating 2007, Wood & Trayhurn 2003).
PMID: 11780753, 12568659, 15546855, 16186415, 18660845

Parent pathway: SLC-mediated transmembrane transport

Steps, following the curated links (steps without a link are placed after those that make their inputs):

Step 1: SLC50A1 transports Glc from cytosol to extracellular region
Glc [cytosol] -> Glc [extracellular region]
Enzyme or catalyst: SLC50A1 [plasma membrane], sugar transmembrane transporter activity
In mammals, glucose efflux from the liver is crucial for the maintenance of blood glucose levels (Deng & Yan 2016). Human sugar transporter SWEET1 (SLC50A1) is a ubiquitously expressed transport protein, with highest expression in oviduct, epididymis and intestine. It localises to the Golgi membrane where it may supply glucose to the Golgi for secretion from intestinal and liver cells (Chen et al. 2010).
Where:
  Glc = D-glucopyranose
PMID: 26650681, 21107422

Step 2: Glucose is secreted across the plasma membrane
Glc [cytosol] -> Glc [extracellular region]
Enzyme or catalyst: GLUT2 tetramer [plasma membrane], D-glucose transmembrane transporter activity
GLUT2 (glucose transporter) homotetramers associated with the plasma membrane mediate the facilitated diffusion of glucose between the cytosol and the extracellular space, so glucose will leave cells when its intracellular concentration exceeds the extracellular one (Colville et al. 1993; Santer et al. 1997; Wu et al. 1998). In the body, such glucose export is a normal feature of liver cells when gluconeogenesis or glycogen breakdown is underway.
Where:
  GLUT2 tetramer = complex of 4 SLC2A2
PMID: 9354798, 9751501, 8457197

Step 3: GLUT14 (SLC2A14) tetramer transports Glc from extracellular region to cytosol
Glc [extracellular region] -> Glc [cytosol]
Enzyme or catalyst: GLUT14 / SLC2A14 tetramer [plasma membrane], D-glucose transmembrane transporter activity
The SLC2A14 gene appears to have arisen by duplication of the SLC2A3 gene. It is expressed only in testis. The GLUT14 / SLC2A14 protein product has not been characterized but is inferred based on sequence similarity to exist as a plasma membrane associated tetramer that mediates the facilitated diffusion of glucose (Glc) into cells (Wu & Freeze 2002).
Where:
  GLUT14 / SLC2A14 tetramer = complex of 4 SLC2A14
PMID: 12504846

Step 4: SLC45A3 transports Glc from extracellular region to cytosol
Glc [extracellular region] -> Glc [cytosol]
Enzyme or catalyst: SLC45A3 [plasma membrane], sugar transmembrane transporter activity
Activated by: miR-32 (MIR32) [cytosol]
Maintenance of myelin structure and function requires appropriate lipids and myelin-specific proteins, all controlled in a tight fashion. Myelin is generated by the extension of oligodendrocyte cell membranes. Damaged myelin is implicated in many demyelinating neurological disorders such as multiple sclerosis, leukodystrophies and demyelinating neuropathies. The micro-RNA miR-32 is highly expressed in the myelin-enriched regions of the brain and mature oligodendrocytes, and it promotes myelin protein expression. It can directly regulate the expression of solute carrier family 45 member 3 (SLC45A3, prostein), a prostate-specific protein expressed in normal and malignant prostate tissues (Xu et al. 2001, Kiessling et al. 2004). SLC45A3 is suggested to be a myelin-enriched putative sugar transporter and therefore, indirectly, involved in fatty acid sythesis in oligodendrocytes (Shin et al. 2012).
PMID: 14997204, 11245466, 22521588

Step 5: Co-transport (influx) of glucose and Na+ ions by SLC5As, NAGLT1
Na+ [extracellular region] + Glc [extracellular region] -> Glc [cytosol] + Na+ [cytosol]
Enzyme or catalyst: SLC5As, NAGLT1 [plasma membrane], D-glucose:sodium symporter activity
The human gene SLC5A2 encodes a sodium-dependent glucose transporter, SGLT2 (Wells et al. 1992). SLC5A2 is expressed in many tissues but primarily in the kidney, specifically the renal proximal tubules (S1 and S2 segments). It is a low affinity, high capacity transporter of glucose across the apical membrane, with co-transport of Na+ ions in a 1:1 ratio. Unlike SGLT1, it doesn't transport galactose. SLC5A2 is the main transporter of glucose in the kidney, responsible for approximately 98% of glucose reabsorption (remainder by SGLT1). Defects in SLC5A2 are the cause of renal glucosuria (GLYS1), an autosomal recessive renal tubular disorder (Calado et al. 2004). A separate sodium dependent glucose transporter NAGLT1, was identified in the multifacilitator superfamily (MFS) and could be a transporter of glucose in kidney proximal tubules. Its rat orthologue, Naglt1, has been shown to mediate tubular reabsorption of glucose (Horiba et al. 2003). By similarity, SLC5A1, 4 and 9 are predicted proteins that transport glucose in a Na+-dependent manner.
Where:
  SLC5As, NAGLT1 = any of SLC5A2, SLC5A4, SLC5A9, SLC5A1, NAGLT1 (SLC60A2)
PMID: 14614622, 1415574, 12590146

Step 6: GLUT3 (SLC2A3) tetramer transports Glc from extracellular region to cytosol
Glc [extracellular region] -> Glc [cytosol]
Enzyme or catalyst: GLUT3 / SLC2A3 tetramer [plasma membrane], D-glucose transmembrane transporter activity
Tetrameric GLUT3, the SLC2A3 gene product, associated with the plasma membrane, mediates the facilitated diffusion of glucose (Glc) into cells. GLUT3 is expressed by many cell types, notably in the brain. Its low Km for glucose (~1 mM) relative to normal blood glucose concentration (~5 mM) allows these cells to import glucose independent of fluctuations in blood glucose levels (Colville et al. 1993). GLUT3, like GLUT1 and 4, has a high affinity for glucose.
Where:
  GLUT3 / SLC2A3 tetramer = complex of 4 SLC2A3
PMID: 8457197

Step 7: Glucose transport by class III GLUTs
Glc [extracellular region] -> Glc [cytosol]
Enzyme or catalyst: GLUT6,8,10,12 [plasma membrane], D-glucose transmembrane transporter activity
Class III facilitative transporters consist of five members; GLUT6, 8, 10, 12 and HMIT (a H+/myo-inositol transporter). They possess a characteristic glycosylation site on loop 9 (found in loop 1 of classes I and II transporters).
Four class III facilitative transporters can transport glucose. SLC2A6 encodes GLUT6, expressed mainly in brain, spleen and leucocytes (Doege H et al, 2000a). In literature, this protein is incorrectly described as GLUT9. SLC2A8 encodes GLUT8 and is expressed in brain, testis and adipose tissue (Doege H et al, 2000b). SLC2A10 (located in the Type 2 diabetes-linked region of human chromosome 20q12-13.1) encodes GLUT10, a transporter with high affinity for glucose (McVie-Wylie AJ et al, 2001) . GLUT10 is highly expressed in liver and pancreas but is present in most tissues in lower levels. Defects in SLC2A10 are the cause of arterial tortuosity syndrome (ATS), an autosomal recessive disorder characterized by tortuosity and elongation of major arteries, often resulting in death at a young age (Coucke PJ et al, 2006). SLC2A12 encodes GLUT12, which is highly expressed in skeletal muscle, heart and prostate, with lower levels in brain, placenta and kidney. It was originally cloned from the human breast cancer cell line MCF-7 (Rogers S et al, 2002).
Where:
  GLUT6,8,10,12 = any of SLC2A10, SLC2A12, SLC2A6, SLC2A8
PMID: 11832379, 10970791, 16550171, 11247674, 10821868

Step 8: SLC5A2 cotransports Na+ and glucose from extracellular region to cytosol
Na+ [extracellular region] + Glc [extracellular region] -> Glc [cytosol] + Na+ [cytosol]
Enzyme or catalyst: SLC5A2 [plasma membrane], D-glucose:sodium symporter activity
SLC5A2 (also known as SGLT2) in the plasma membrane co-transports extracellular sodium ions (Na+) and glucose (Glc) into the cytosol (Quick et al. 2003; Wright 2001). SLC5A2 is expressed at high levels in the kidney (Tazawa et al. 2005) and appears to be the major mediator of kidney glucose reabsorption. Human patients who lack functional SLC5A2 (e.g., Calado et al. 2004) and mouse strains lacking its homolog (Vallon et al. 2011) excrete abnormally large amounts of glucose in the urine but exhibit normal uptake of dietary glucose.
PMID: 14614622, 12885248, 15607332, 11133510, 20616166

Step 9: GLUT4 (SLC2A4) tetramer transports Glc from extracellular region to cytosol
Glc [extracellular region] -> Glc [cytosol]
Enzyme or catalyst: GLUT4 / SLC2A4 tetramer [plasma membrane], D-glucose transmembrane transporter activity
Tetrameric GLUT4, the SLC2A4 gene product, associated with the plasma membrane, mediates the facilitated diffusion of glucose (Glc) into cells. GLUT4 is found in heart, skeletal muscle, brain and adipose tissue. GLUT4 molecules are translocated from an intracellular store to the cell surface in response to increased insulin levels, increasing glucose transport 10-20-fold (Bryant et al. 2002; Fukumoto et al. 1989). Defects in SLC2A4 may be a cause of non-insulin-dependent diabetes mellitus (NIDDM) (Kusari et al. 1991; Choi et al. 1991).
Where:
  GLUT4 / SLC2A4 tetramer = complex of 4 SLC2A4
PMID: 2656669, 1756912, 1918382, 11994746

Step 10: GLUT2 (SLC2A2) tetramer transports Glc from extracellular region to cytosol
Glc [extracellular region] -> Glc [cytosol]
Enzyme or catalyst: GLUT2 tetramer [plasma membrane], D-glucose transmembrane transporter activity
Tetrameric GLUT2, the SLC2A2 gene product, associated with the plasma membrane, mediates the facilitated diffusion of glucose (Glc) into cells. GLUT2 is expressed on hepatocytes and pancreatic beta cells, and on the basolateral surfaces of enterocytes in the small intestine. Because of its high Km for glucose (~15-20 mM), GLUT2-mediated glucose uptake increases proportionally with increase of blood glucose concentration after a meal. This feature of the transporter is thought to enable efficient uptake of large amounts of glucose by the liver in the fed state, and to allow it to function as part of a glucose sensor coupled to insulin release in pancreatic beta cells (Thorens 2001). GLUT2 also mediates glucose export from liver cells when gluconeogenesis is underway (Colville et al. 1993; Santer et al. 1997; Wu et al. 1998). GLUT2 on enterocytes mediates the release of dietary glucose, galactose, and fructose into the circulation. This activity is annotated as part of the intestinal absorption module. Defects in SLC2A2 are the cause of Fanconi-Bickel syndrome (FBS). It is characterized by hepatorenal glycogen accumulation, proximal renal tubular dysfunction, and impaired utilization of glucose and galactose (Burwinkel et al. 1999).
PMID: 9354798, 9751501, 11780755, 10987651, 8457197

Step 11: GLUT1:ATP tetramer dissociates to GLUT1 tetramer and 4xATP
GLUT1:ATP tetramer [plasma membrane] -> GLUT1 / SLC2A1 tetramer [plasma membrane] + 4 ATP [cytosol]
GLUT1:ATP complexes reversibly dissociate, restoring the glucose transport activity of GLUT1 glucose transport, with the result that depletion of cellular ATP leads to increased glucose uptake (Blodgett et al. 2007).
Where:
  GLUT1:ATP tetramer = complex of GLUT1 / SLC2A1 tetramer, ATP
  GLUT1 / SLC2A1 tetramer = complex of 4 SLC2A1
PMID: 17635959
Leads to: step 13

Step 12: GLUT1 tetramer binds 4xATP
GLUT1 / SLC2A1 tetramer [plasma membrane] + 4 ATP [cytosol] -> GLUT1:ATP tetramer [plasma membrane]
Cytosolic ATP reversibly associates with GLUT1. This association inhibits GLUT1 glucose transport (Blodgett et al. 2007).
PMID: 17635959

Step 13: GLUT1 (SLC2A1) tetramer transports Glc from extracellular region to cytosol
Glc [extracellular region] -> Glc [cytosol]
Enzyme or catalyst: GLUT1 / SLC2A1 tetramer [plasma membrane], D-glucose transmembrane transporter activity
Activated by: FGF21 [extracellular region]
Negative regulators: ATP [cytosol]
Tetrameric GLUT1, the SLC2A1 gene product, associated with the plasma membrane, mediates the facilitated diffusion of glucose (Glc) into cells. GLUT1 is expressed by many cell types, notably endothelial cells, red blood cells and cells of the brain. Its low Km for glucose (~1 mM) relative to normal blood glucose concentration (~5 mM) allows these cells to take up glucose independent of changes in blood glucose levels. It has been purified from red blood cells and biochemically characterized (Hruz & Mueckler 2001, Liu et al. 2001). Cytosolic ATP associates with GLUT1 and inhibits its glucose transporter activity. Fibroblast growth factor 21 (FGF21) is a potent positive regulator of glucose uptake in differentiated mouse 3T3-L1 adipocytes and in primary human adipocytes, probably acting by stimulating SLC2A1 / GLUT1 gene transcription.
PMID: 11425315, 15902306, 11681785

Step 14: SLC5A2 binds gliflozins
SLC5A2 [plasma membrane] + gliflozins [extracellular region] -> SLC5A2:gliflozins [plasma membrane]
The human gene SLC5A2 encodes sodium/glucose cotransporter 2 (SGLT2). At the plasma membrane, it co-transports extracellular sodium ions and glucose into the cytosol. SLC5A2 is located in the early proximal tubule, and absorbs 80-90% of the glucose filtered by the kidney glomerulus. The majority of the remaining glucose is absorbed by sodium/glucose cotransporter 1 (SLC5A1, SGLT1) in more distal sections of the proximal tubule.
SLC5A2 inhibitors, collectively called 'gliflozins', inhibit SLC5A2 in proximal tubules of renal glomeruli, causing inhibition of glucose reabsorption, resulting in glycosuria in diabetics which in turn lowers plasma glucose levels (Katsuno et al. 2007, Pajor et al. 2008, Hummel et al. 2012, review - Chao 2014). Therefore, gliflozins can be used in the treatment of type II diabetes mellitus (T2DM); dapagliflozin (Zhang et al. 2010), ertugliflozin (Mascitti et al. 2011), canagliflozin (Liang et al. 2012), sotagliflozin (Zambrowicz et al. 2012), tofogliflozin (Grempler et al. 2012), tofogliflozin (Ohtake et al. 2012), and ipragliflozin (Imamura et al. 2012). Dapagliflozin was the first gliflozin approved for the treatment of T2DM. They are most often used as second- or third-line treatment of T2DM because other anti-diabetics have better safety records and are less expensive than gliflozins. They are good options for diabetics who fail with metformin monotherapy or in combination therapy, for example metformin plus gliflozin. The most common adverse effect of gliflozin treatment is genital infections.
Gliflozins have shown protective effects in heart failure. This is primarily due to haemodynamic effects, where gliflozins potently reduce intravascular volume through osmotic diuresis and natriuresis. Consequently, this may lead to a reduction in cardiac workload and improving left ventricular function (Lan et al. 2019, Chan et al. 2020).
Where:
  gliflozins = any of MK-8835, TA-7284, BMS-512148, LX4211, BI 10773, CSG452, ASP1941
  MK-8835 = ertugliflozin [Guide to Pharmacology:8376]
  TA-7284 = canagliflozin [Guide to Pharmacology:4582]
  BMS-512148 = dapagliflozin [Guide to Pharmacology:4594]
  LX4211 = sotagliflozin [Guide to Pharmacology:8312]
  BI 10773 = empagliflozin [Guide to Pharmacology:4754]
  CSG452 = tofogliflozin [Guide to Pharmacology:9395]
  ASP1941 = ipragliflozin [Guide to Pharmacology:9394]
  SLC5A2:gliflozins = complex of SLC5A2, gliflozins
PMID: 21449606, 20518806, 17050778, 22355316, 22139434, 31400090, 21940664, 26246672, 18063724, 32627380, 22739142, 22889351, 21985634

Step 15: GLUT7 and GLUT11 transport glucose and fructose
hexoses transported by GLUT7/11 [extracellular region] -> hexoses transported by GLUT7/11 [cytosol]
Enzyme or catalyst: GLUT7/11 [plasma membrane], sugar transmembrane transporter activity
SLC2A7 encodes GLUT7, a class II facilitative glucose transporter which was cloned from a human intestinal cDNA library (Li Q et al, 2004). It has a high affinity for glucose and fructose uptake. GLUT7 is found predominantly in the small intestine, colon, testis and prostate.
SLC2A11 encodes GLUT11 (Doege H et al, 2001), another member of the class II facilitative glucose transporters. It has the highest similarity with GLUT5 and in humans, three isoforms are expressed (GLUT11A-C) (Sasaki T et al, 2001). Human GLUT11 has been shown to transport glucose and fructose but not galactose when expressed in Xenopus oocytes ( Scheepers A et al, 2005).
Where:
  hexoses transported by GLUT7/11 = any of Fru, Glc
  Fru = D-fructose
  GLUT7/11 = any of SLC2A11, SLC2A7
PMID: 16154905, 11583593, 11741323, 15033637

Step 16: SLC5A10 cotransports Na+ with Man, Fru from extracellular region to cytosol
Na+ [extracellular region] + Fru, Man [extracellular region] -> Na+ [cytosol] + Fru, Man [cytosol]
Enzyme or catalyst: SLC5A10 [plasma membrane], solute:sodium symporter activity
The sodium/glucose cotransporter 5 (SLC5A10, sodium glucose cotransporter 5, SGLT5) is a plasma membrane-bound transport protein that possesses high capacity to transport mannose (Man) and fructose (Fru) into cells (Grempler et al. 2012). SLC5A10 is exclusively expressed in the kidney and is also able to transport glucose, alpha-methyl-D-glucose (AMG) and galactose, although to a much lower extent than Man and Fru.
Where:
  Fru, Man = any of Fru, Man
  Man = D-mannopyranose
PMID: 22212718
Leads on, in another pathway, to: HK1 phosphorylates Mannose to Man6P (in Synthesis of GDP-mannose)

Step 17: Co-transport (influx) of glucose/mannose and Na+ ions by SGLT4
Na+ [extracellular region] + hexoses transported by SGLT4 [extracellular region] -> Na+ [cytosol] + hexoses transported by SGLT4 [cytosol]
Enzyme or catalyst: SLC5A9 [plasma membrane], low-affinity D-glucose:sodium symporter activity
The human gene SLC5A9 encodes a low affinity transporter for glucose and mannose (SGLT4). Of the tissues tested, SGLT4 appears to be highly expressed in the kidney and intestine, with lower levels detected in the liver. Human SGLT4 expressed in african green monkey cells exhibited glucose and mannose co-transport with Na+ ions (Tazawa S et al, 2005).
Where:
  hexoses transported by SGLT4 = any of Glc, Man
PMID: 15607332
Leads on, in another pathway, to: HK1 phosphorylates Mannose to Man6P (in Synthesis of GDP-mannose)

Step 18: SLC2A9 transports Fru, Glc, urate
Fru,Glc,urate [extracellular region] -> Fru,Glc,urate [cytosol]
Enzyme or catalyst: SLC2A9 [plasma membrane], transmembrane transporter activity
The human SLC2A9 gene encodes two isoforms of class II facilitative glucose transporter 9; GLUT9 (Phay et al. 2000) and GLUT9DeltaN (Augustin et al. 2004). GLUT9 is expressed mainly in kidney (proximal tubules of epithelial cells) and liver while GLUT9DeltaN is expressed mainly in kidney and placenta. SLC2A9 mediates the transport of urate (uric acid), the end product of purine metabolism in humans and great apes. In addition it mediates the uptake of fructose (Fru) and glucose (Glc) at a low rate (Vitart et al. 2008). Mutations in SLC2A9 influence serum urate concentrations with excess serum accumulation of urate leading to the development of gout (Vitart et al. 2008).
Where:
  Fru,Glc,urate = any of Fru, Glc, urate
  urate = 7,9-dihydro-1H-purine-2,6,8(3H)-trione
PMID: 10860667, 14739288, 18327257

Genes (22): FGF21, MIR32, SLC2A1, SLC2A10, SLC2A11, SLC2A12, SLC2A14, SLC2A2, SLC2A3, SLC2A4, SLC2A6, SLC2A7, SLC2A8, SLC2A9, SLC45A3, SLC50A1, SLC5A1, SLC5A10, SLC5A2, SLC5A4, SLC5A9, SLC60A2